A KEGG ortholog group

## Functional classification
- KEGG Orthology (KO) > Not Included in Pathway or Brite > Unclassified: genetic information processing > Transcription

Name of this ortholog: proline-rich nuclear receptor coactivator 1
KEGG ortholog K18774
Symbol: PNRC1

## Genes in model organisms
- Homo sapiens (human): PNRC1
- Mus musculus (house mouse): Pnrc1
- Rattus norvegicus (rat): Pnrc1
- Danio rerio (zebrafish): pnrc1

## References
- Zhou D et al. PNRC is a unique nuclear receptor coactivator that stimulates RNA polymerase III-dependent transcription. J Mol Signal 2:5 (2007) PMID:17612402
